AEBP1 (Homo sapiens): relations recorded in Comparative Toxicogenomics Database
This database curates links between chemicals and genes. Its gene-to-gene pairs are inferred by rule, often only because both genes are linked to the same chemical, so the cited papers may not show a direct effect.

AEBP1 has its expression controlled by TGFB1 [PMID 30165855].
AEBP1 is affected by 17beta-estradiol [PMID 30165855]; 5-aza-2'-deoxycytidine [PMID 17145863]; N(alpha)-methyl-L-tryptophan [PMID 31054353]; N-methyl-4-phenylpyridinium [PMID 24810058]; Salinomycin [PMID 19682730]; Vitamin E [PMID 19244175]; benzo[a]pyrene [PMID 27901495, 35870112]; bis(2-ethylhexyl) phthalate [PMID 31163220]; cadmium atom [PMID 29741670]; doxorubicin [PMID 29803840]; polychlorobiphenyl [PMID 21334430]; silver molecular entity [PMID 29703973]; valproic acid [PMID 25979313, 29154799].